Regulation of the G1/S cell cycle checkpoint pathway by Pontin/Reptin at multiple levels
The Role of Pontin and Reptin in Cellular Physiology and Cancer Etiology. Yu-Qian Mao, et al. Front Mol Biosci. 2017;4:58. PMC5573869, Figure 3

Regulation of the G1/S cell cycle checkpoint pathway by Pontin/Reptin at multiple levels. (A) PI3K-AKT-GSK-3β signaling. Pontin/Reptin activate the PI3K/AKT pathway upstream of GSK-3β, leading to the inhibition of GSK-3β and release of the repression of GSK-3β on β-catenin, MYC and cyclin D1. (B) MYC repression of p21 transcription. Pontin promotes interaction between MYC and MIZ1 at the p21 promoter. This represses the transcription of p21 and allows cyclin E and CDK2 to promote S-phase entry. (C) RB dissociation from E2F1 transcription factor through ECD. Pontin promotes ECD-mediated dissociation of Retinoblastoma protein from E2F1. (D) E2F1 transcription of cell cycle genes. Pontin and Reptin in complex with TIP60 promote E2F1 transcription of cell cycle genes during late G1 phase.

Possible Homo sapiens genes, matched automatically to the figure's text: GSK3B, CTNNB1, MYC, CCND1, E2F1, CDK4, CDK6, ECD, CDK2
